A lipid-related gene of Macaca mulatta (LIPID MAPS Proteome Database).

KEGG pathways: Inositol phosphate metabolism; Inositol phosphate metabolism, Ins(1,3,4,5)P4 => Ins(1,3,4)P3 => myo-inositol; Metabolic pathways; Phosphatidylinositol signaling system
GO function: inositol bisphosphate phosphatase activity (ISS); phosphatidylinositol phosphate 5-phosphatase activity (ISS); phosphatidylinositol trisphosphate phosphatase activity (ISS); phosphatidylinositol-3,4,5-trisphosphate 5-phosphatase activity (ISS); vasopressin receptor activity (ISS)
GO process: G-protein coupled receptor signaling pathway (ISS); cellular response to cAMP (ISS); cellular response to epidermal growth factor stimulus (ISS); cellular response to hormone stimulus (ISS); cellular response to insulin stimulus (ISS); cellular response to tumor necrosis factor (ISS); dephosphorylation (ISS); glucose homeostasis (ISS); negative regulation by host of viral transcription (ISS); negative regulation of MAP kinase activity (ISS); negative regulation of calcium ion transport (ISS); negative regulation of dephosphorylation (ISS); negative regulation of glucose transport (ISS); negative regulation of glycogen (starch) synthase activity (ISS); negative regulation of glycogen biosynthetic process (ISS); negative regulation of insulin receptor signaling pathway (ISS); negative regulation of peptidyl-serine phosphorylation (ISS); negative regulation of peptidyl-threonine phosphorylation (ISS); negative regulation of protein kinase B signaling (ISS); negative regulation of protein kinase activity (ISS); negative regulation of protein phosphorylation (ISS); negative regulation of protein targeting to membrane (ISS); negative regulation of single stranded viral RNA replication via double stranded DNA intermediate (ISS); negative regulation of stress fiber assembly (ISS); negative regulation of transcription, DNA-templated (ISS); phosphatidylinositol dephosphorylation (ISS); positive regulation of renal water transport (ISS); positive regulation of transcription, DNA-templated (ISS); positive regulation of urine volume (ISS); protein targeting to plasma membrane (ISS); regulation of glycogen biosynthetic process (ISS); ruffle assembly (ISS)
GO component: cytoplasm (ISS); cytosol (ISS); endoplasmic reticulum (ISS); membrane (ISS); neuron projection (ISS); nucleus (ISS); perinuclear region of cytoplasm (ISS); plasma membrane (ISS); ruffle (ISS); ruffle membrane (ISS); trans-Golgi network (ISS)
Domains: Endonuclease/exonuclease/phosphatase; Inositol polyphosphate-related phosphatase

Name of this entry: Inpp5k, inositol polyphosphate-5-phosphatase K (Macaca mulatta).